MNXR149171: (S)-N-Methylcoclaurine, NADPH:oxygen oxidoreductase (C-O phenol-coupling)

Reaction: (S)-coclaurine (MNXM1370976) + (R)-N-methylcoclaurine (MNXM6558) + O2 (MNXM735438) + NADPH (MNXM738702) = H(+) (MNXM1) + NADP(+) (MNXM5) + 2'-norberbamunine (MNXM9741) + 2 H2O (WATER)
Mass and charge balanced.
EC numbers: 1.14.21.3 (Transferred entry: 1.14.19.66)

The same reaction in each source database:
- ModelSEED rxn03525 ((S)-N-Methylcoclaurine, NADPH:oxygen oxidoreductase (C-O phenol-coupling); (S)-N-Methylcoclaurine, NADPH:oxygen oxidoreductase (C-O; R05210; phenol-coupling)): NADPH + O2 + H+ + (R)-N-Methylcoclaurine + (S)-Coclaurine = 2 H2O + NADP + 2'-Norberbamunine
